A KEGG ortholog group

[Reactions catalysed]
S-Adenosyl-L-methionine + 5-Hydroxybenzimidazole <=> S-Adenosyl-L-homocysteine + 5-Methoxybenzimidazole (R12854)

[Pathways]
Porphyrin metabolism (map00860)
Metabolic pathways (map01100)

Name of this ortholog: 5-hydroxybenzimidazole ribotide O-methyltransferase
KEGG ortholog K25497
Symbol: bzaC
EC: 2.1.1.405

[Cross-references]
COG: COG2890 COG5423

[References]
Hazra AB et al. Anaerobic biosynthesis of the lower ligand of vitamin B12. Proc Natl Acad Sci U S A 112:10792-7 (2015) doi:10.1073/pnas.1509132112
